EC 2.7.1.62: phosphoramidate--hexose phosphotransferase

Class: Transferases (EC 2.-.-.-) > Transferring phosphorus-containing groups (EC 2.7.-.-) > Phosphotransferases with an alcohol group as acceptor (EC 2.7.1.-)
Reaction catalysed:
- phosphoramidate + a D-hexose + H(+) = alpha-D-hexose 1-phosphate + NH4(+)
Rhea reactions: phosphoramidate + a D-hexose + H(+) = alpha-D-hexose 1-phosphate + NH4(+) (RHEA:10972)
Comments:
- Activity is observed with several hexoses; of these glucose is the best substrate and the product from it is alpha-D-glucose 1-phosphate.
- The phosphoramidate donor can be replaced by N-phosphoglycine and by an N-phosphohistidine.
- May be identical with EC 3.1.3.9.
